3-Ureidopropanoate (cpd01720) in ModelSEED biochemistry

formula C4H7N2O3, charge -1, mass 131.0; SMILES NC(=O)NCCC(=O)[O-]; InChIKey JSJWCHRYRHKBBW-UHFFFAOYSA-M

Synonyms: 3-(carbamoylamino)propanoate; 3-Ureidopropionate; 3-[(aminocarbonyl)amino]propanoate; 3-ureidopropionate; 3-ureidopropionic acid; N-Carbamoyl-beta-alanine; N-carbamoyl-beta-alanine; beta-Ureidopropionic acid

KEGG C02642; MetaCyc 3-UREIDO-PROPIONATE; ChEBI 11892; BiGG cala

Formed in:
- H2O + Hydrouracil <=> H+ + 3-Ureidopropanoate (rxn01626, EC 3.5.2.2)
Consumed in:
- H2O + 2 H+ + 3-Ureidopropanoate => CO2 + NH3 + beta-Alanine (rxn00654, EC 3.5.1.6)
- 3-Ureidopropanoate => CO2 + NH3 + beta-Alanine (rxn30622)